Organism: Chlamydia felis (strain Fe/C-56) (Chlamydophila felis)

Member: Bifunctional protein FolD, gene folD (CF0559), UniProt Q254F7, EC 1.5.1.5, 3.5.4.9
  (6R)-5,10-methylene-5,6,7,8-tetrahydrofolate + NADP(+) = (6R)-5,10-methenyltetrahydrofolate + NADPH [RHEA:22812]
  (6R)-5,10-methenyltetrahydrofolate + H2O = (6R)-10-formyltetrahydrofolate + H(+) [RHEA:23700]
  Evidence for the pathway: by sequence model
Member: Serine hydroxymethyltransferase, gene glyA (CF0782), UniProt Q253I4, EC 2.1.2.1
  (6R)-5,10-methylene-5,6,7,8-tetrahydrofolate + glycine + H2O = (6S)-5,6,7,8-tetrahydrofolate + L-serine [RHEA:15481]
  Cofactors: pyridoxal 5'-phosphate
  Location: Cytoplasm
  Function: Catalyzes the reversible interconversion of serine and glycine with tetrahydrofolate (THF) serving as the one-carbon carrier. This reaction serves as the major source of one-carbon groups required for the biosynthesis of purines, thymidylate, methionine, and other important biomolecules. Also exhibits THF-independent aldolase activity toward beta-hydroxyamino acids, producing glycine and aldehydes, via a retro-aldol mechanism.
  Evidence for the pathway: by sequence model

Pathway: tetrahydrofolate interconversion (one-carbon metabolism) in Chlamydia felis (strain Fe/C-56) (Chlamydophila felis).
